MNXR197098: RXN-8039.c

Reaction: hydroxy-beta-zeacarotene + Acceptor + H2O = a reduced two electron carrier + beta-zeacarotene + O2
Not balanced or not checked.
Compounds:
- hydroxy-beta-zeacarotene (MNXM18598; metacycM:CPD-7420), C40H58O, charge 0, SMILES CC(C)=CCC/C(C)=C/CC/C(C)=C/C=C/C(C)=C/C=C/C=C(C)/C=C/C=C(C)/C=C/C1=C(C)C[C@@H](O)CC1(C)C
- Acceptor (MNXM8975; keggC:C00028)
- H2O (WATER; mnx:WATER), H2O, charge 0, SMILES [H]O[H]
- a reduced two electron carrier (MNXM36; metacycM:Donor-H2), H4*, charge 0, SMILES [H][*]([H])([H])[H]
- beta-zeacarotene (MNXM734701; chebi:27533), C40H58, charge 0, SMILES CC(C)=CCC/C(C)=C/CC/C(C)=C/C=C/C(C)=C/C=C/C=C(C)/C=C/C=C(C)/C=C/C1=C(C)CCCC1(C)C
- O2 (MNXM735438; chebi:15379), O2, charge 0, SMILES O=O
EC numbers: 1.14.13.129 (Transferred entry: 1.14.15.24); 1.14.99.-

The same reaction in each source database:
- ModelSEED rxn24577 (RXN-8039.c; beta-carotene 3-hydroxylase): O2 + beta-Zeacarotene + Donor-H2 = H2O + Acceptor + 7',8'-dihydro-beta,psi-carotene-3-ol
- ModelSEED rxn38451 (beta-carotene 3-hydroxylase; RXN-8039.r): O2 + beta-Zeacarotene + Donor-H2 = H2O + Acceptor + 7',8'-dihydro-beta,psi-carotene-3-ol
